Regulation of Ras family activation
Source: NCI Pathway Interaction Database, through Pathway Commons. Organism: Homo sapiens.
The pairs below are inferred automatically from reactions and complexes. Any citations are for those, not for the pair itself.

Relations between its molecules:
- Ca ++ affects CALM1 [PMID 9852580, 15381065, 15628869]; CALM2, CALM3 [PMID 9852580]; HRAS [PMID 1379346, 1549362, 2116237, 2121370, 2833817, 7637786 and 60 more]; KRAS [PMID 3546293, 10918068, 11585916, 12151388, 12782630, 16043511 and 2 more]; NRAS [PMID 1379346, 9228027, 10918068, 11880369, 15060167, 17523924 and 5 more]; RRAS [PMID 9228027, 10777492, 10835426, 10918068, 12782630, 14988412 and 3 more].
- ATP affects HRAS [PMID 11448776, 16431904, 16815298, 21460216].
- Each of 17beta-hydroxy-5alpha-androstan-3-one, testosterone affects HRAS [PMID 1379346, 7637786, 7684828, 7828890, 9228027, 9582122 and 23 more].
- CALM1 changes the state of HRAS [PMID 1371879, 1377053, 1379346, 1569084, 1721591, 1898771 and 162 more]; KRAS [PMID 1371879, 1377053, 1569084, 1721591, 1898771, 3546293 and 145 more]; NRAS [PMID 1371879, 1377053, 1379346, 1569084, 1721591, 1898771 and 145 more].
- Each of CALM2, CALM3 changes the state of HRAS [PMID 1379346, 7637786, 7684828, 7828890, 9228027, 9582122 and 23 more]; NRAS [PMID 1379346, 9228027, 11880369, 15060167, 17523924, 17923690 and 2 more].
- CAMK2B changes the state of HRAS [PMID 1371879, 1377053, 1549362, 1569084, 1721591, 1898771 and 168 more].
- DAB2IP changes the state of HRAS [PMID 1549362, 2116237, 2121370, 2833817, 7637787, 7935405 and 26 more]; KRAS [PMID 11812785, 17222906, 21067840]; RRAS [PMID 8530488, 9235929, 10777492, 11812785, 21067840].
- GRB2 changes the state of HRAS [PMID 1371879, 1377053, 1379346, 1460037, 1532814, 1549362 and 247 more]; KRAS [PMID 1371879, 1377053, 1460037, 1532814, 1569084, 1604323 and 143 more]; NRAS [PMID 1371879, 1377053, 1379346, 1460037, 1532814, 1569084 and 142 more]; RRAS [PMID 7997267, 9032297, 9148935, 9228027, 10777492, 10835426 and 8 more].
- Each of KRAS, NRAS changes the state of HRAS [PMID 1549362, 1652056, 2116237, 2121370, 2833817, 7637787 and 55 more].
- LGALS3 changes the state of HRAS [PMID 1379346, 7637786, 7684828, 7828890, 9228027, 9582122 and 23 more]; NRAS [PMID 10918068, 18413234, 18454158, 18778683].
- NF1 changes the state of HRAS [PMID 1549362, 2116237, 2121370, 2833817, 7637787, 7935405 and 26 more]; KRAS [PMID 11812785, 17222906, 21067840]; NRAS [PMID 1904555, 2821624]; RRAS [PMID 8530488, 9235929, 10777492, 11812785, 21067840].
- PLCE1 changes the state of HRAS [PMID 1549362, 2116237, 2121370, 2833817, 7637787, 7935405 and 30 more]; RRAS [PMID 8530488, 9235929, 10777492, 11812785, 21067840].
- Each of RABGEF1, RIN1 changes the state of HRAS [PMID 16507365, 20655225].
- RASA1 changes the state of HRAS [PMID 1460037, 1532814, 1549362, 1604323, 1645724, 2116237 and 62 more]; KRAS [PMID 1460037, 1532814, 1604323, 1645724, 2122974, 7925272 and 15 more]; NRAS [PMID 1460037, 1532814, 1604323, 1645724, 1904555, 2122974 and 16 more]; RRAS [PMID 8530488, 9235929, 10777492, 11812785, 21067840].
- RASA2 changes the state of HRAS [PMID 1549362, 2116237, 2121370, 2833817, 7637787, 7935405 and 26 more]; RRAS [PMID 8530488, 9235929, 10777492, 11812785, 21067840].
- Each of RASAL1, SYNGAP1 changes the state of HRAS [PMID 1549362, 2116237, 2121370, 2833817, 7637787, 7935405 and 26 more].
- RASGRF2 changes the state of HRAS [PMID 1371879, 1377053, 1379346, 1569084, 1721591, 1898771 and 120 more]; KRAS [PMID 1371879, 1377053, 1569084, 1721591, 1898771, 7637786 and 98 more]; NRAS [PMID 1371879, 1377053, 1379346, 1569084, 1721591, 1898771 and 103 more].
- RASGRP2 changes the state of KRAS [PMID 10918068, 12782630, 17923690]; NRAS [PMID 10918068, 18413234, 18454158, 18778683]; RRAS [PMID 9228027, 10777492, 10835426, 10918068, 12782630, 14988412 and 3 more].
- RASGRP4 changes the state of HRAS [PMID 1371879, 1377053, 1379346, 1569084, 1721591, 1898771 and 120 more]; NRAS [PMID 1371879, 1377053, 1569084, 1721591, 1898771, 7637786 and 99 more].
- SOS1 changes the state of HRAS [PMID 1371879, 1377053, 1379346, 1460037, 1532814, 1549362 and 261 more]; KRAS [PMID 1371879, 1377053, 1460037, 1532814, 1569084, 1604323 and 153 more]; NRAS [PMID 1371879, 1377053, 1460037, 1532814, 1569084, 1604323 and 150 more].
- SOS2 changes the state of HRAS [PMID 7513258, 7629138, 7731718, 8387483, 8479541, 8490966 and 25 more].
- Each of CALM1, CALM2, CALM3, PRKCB, PRKCE, PRKCZ, PRRT2 controls phosphorylation of KRAS [PMID 3546293, 11585916, 12151388, 16043511, 16483930].
- PRKCA controls phosphorylation of KRAS [PMID 3546293, 11585916, 12151388, 16043511, 16483930, 18182391 and 7 more].
- Found in complexes with one another: CALM1, KRAS.
- Found in complexes with one another: CALM2, KRAS.
- Found in complexes with one another: CALM3, KRAS.
- Found in complexes with one another: GRB2, SOS1 [PMID 8112292, 9489702, 9716598, 11071869, 11377828, 11777939 and 6 more].
- Found in complexes with one another: GRB2, SOS2 [PMID 11377828, 15220003, 15689573, 16621671, 16998536, 17097148 and 1 more].
- Found in complexes with one another: HRAS, LGALS1.

Genes (30): CALM1, CALM2, CALM3, CAMK2B, DAB2IP, GRB2, HRAS, KRAS, LGALS1, LGALS3, NF1, NRAS, PLCE1, PRKCA, PRKCB, PRKCE, PRKCZ, PRRT2, RABGEF1, RASA1, RASA2, RASAL1, RASGRF2, RASGRP2, RASGRP4, RIN1, RRAS, SOS1, SOS2, SYNGAP1
Small molecules (4): 17beta-hydroxy-5alpha-androstan-3-one; ATP; Ca ++; testosterone